Reaction: glycine (MNXM29) + ATP (MNXM3) + L-tyrosine (MNXM76) = ADP (MNXM40333) + Gly-Tyr (MNXM740896) + phosphate (MNXM9)
Not balanced or not checked.
Compounds:
- glycine (MNXM29; chebi:57305), C2H5NO2, charge 0, SMILES [NH3+]CC(=O)[O-]
- ATP (MNXM3; chebi:30616), C10H12N5O13P3, charge -4, SMILES NC1=NC=NC2=C1N=CN2[C@@H]1O[C@H](COP(=O)([O-])OP(=O)([O-])OP(=O)([O-])[O-])[C@@H](O)[C@H]1O
- L-tyrosine (MNXM76; chebi:58315), C9H11NO3, charge 0, SMILES [NH3+][C@@H](CC1=CC=C(O)C=C1)C(=O)[O-]
- ADP (MNXM40333; chebi:456216), C10H12N5O10P2, charge -3, SMILES NC1=NC=NC2=C1N=CN2[C@@H]1O[C@H](COP(=O)([O-])OP(=O)([O-])[O-])[C@@H](O)[C@H]1O
- Gly-Tyr (MNXM740896; seedM:cpd15606)
- phosphate (MNXM9; chebi:43474), HO4P, charge -2, SMILES [H]OP(=O)([O-])[O-]

The same reaction in each source database:
- ModelSEED: ATP + Glycine + L-Tyrosine = ADP + Phosphate + H+ + Gly-Tyr

Names: L-amino acid ligase (gly-tyr)

Source identifiers: ModelSEED rxn09918
MetaNetX MNXR136134
